# TOMM20
Organism: Homo sapiens
Identifier: Q15388
Protein name: Mitochondrial import receptor subunit TOM20 homolog

Regulation collected from pathway and interaction resources:
- MYC (Myc proto-oncogene protein) activates TOMM20 [SPIKE; PMID 17093053]
- AR (Androgen receptor) regulates transcription of TOMM20 [HTRIdb; PMID 20610535]
- MYC (Myc proto-oncogene protein) induces transcription of TOMM20 [DoRothEA-A, HTRI, HTRIdb, RegNetwork, TRED, DoRothEA confidence A; PMID 12695333]
- Binding partners, no direction known: AIP [HINT, HPRD; PMID 14557246, 23300914]; APOA1 [HPRD, SPIKE; PMID 16169070]; BAG6 [BioGRID, HPRD, SPIKE; PMID 33522017, 16169070, 16713569]; BCL2 [HINT, HPRD; PMID 33589622, 9119086]; CDC73 [HPRD, SPIKE; PMID 16169070]; CEP126 [HPRD, SPIKE; PMID 16169070, 17145710]; DHFR [HPRD, SPIKE; PMID 9119086, 16189514]; FEZ1 [HPRD, SPIKE; PMID 16169070]; HAP1 [HPRD, SPIKE; PMID 16169070, 16713569]; PPHLN1 [HPRD, SPIKE; PMID 16169070]; PTN [HPRD, SPIKE; PMID 16169070, 16713569]; TOMM22 [BioGRID, HINT, HPRD, SPIKE; PMID 10982837, 33961781, 35271311, 16189514]; VDAC1 [HINT, HPRD, SPIKE; PMID 35271311, 9119086, 16189514]

Intercellular roles and location: intracellular, transmembrane, transmembrane predicted